L-histidine biosynthesis in Marinomonas sp. (strain MWYL1)

Class: Amino-acid biosynthesis

Sub-pathway: L-histidine from 5-phospho-alpha-D-ribose 1-diphosphate
Step 1 of 9: ATP phosphoribosyltransferase, gene hisG (Mmwyl1_2407), UniProt A6VY00, EC 2.4.2.17
  1-(5-phospho-beta-D-ribosyl)-ATP + diphosphate = 5-phospho-alpha-D-ribose 1-diphosphate + ATP [RHEA:18473]
  Location: Cytoplasm
  Function: Catalyzes the condensation of ATP and 5-phosphoribose 1-diphosphate to form N'-(5'-phosphoribosyl)-ATP (PR-ATP). Has a crucial role in the pathway because the rate of histidine biosynthesis seems to be controlled primarily by regulation of HisG enzymatic activity.
  Evidence for the pathway: by sequence model
Step 1 of 9: ATP phosphoribosyltransferase regulatory subunit, gene hisZ (Mmwyl1_2627), UniProt A6VYL1
  Location: Cytoplasm
  Function: Required for the first step of histidine biosynthesis. May allow the feedback regulation of ATP phosphoribosyltransferase activity by histidine.
  Evidence for the pathway: by sequence model
Step 5 of 9: Imidazole glycerol phosphate synthase subunit HisF, gene hisF (Mmwyl1_0751), UniProt A6VTA6, EC 4.3.2.10
  5-[(5-phospho-1-deoxy-D-ribulos-1-ylimino)methylamino]-1-(5-phospho-beta-D-ribosyl)imidazole-4-carboxamide + L-glutamine = D-erythro-1-(imidazol-4-yl)glycerol 3-phosphate + 5-amino-1-(5-phospho-beta-D-ribosyl)imidazole-4-carboxamide + L-glutamate + H(+) [RHEA:24793]
  Location: Cytoplasm
  Function: IGPS catalyzes the conversion of PRFAR and glutamine to IGP, AICAR and glutamate. The HisF subunit catalyzes the cyclization activity that produces IGP and AICAR from PRFAR using the ammonia provided by the HisH subunit.
  Evidence for the pathway: by sequence model
Step 6 of 9: Imidazoleglycerol-phosphate dehydratase, gene hisB (Mmwyl1_0753), UniProt A6VTA8, EC 4.2.1.19
  D-erythro-1-(imidazol-4-yl)glycerol 3-phosphate = 3-(imidazol-4-yl)-2-oxopropyl phosphate + H2O [RHEA:11040]
  Location: Cytoplasm
  Evidence for the pathway: by sequence model
Step 7 of 9: Histidinol-phosphate aminotransferase, gene hisC (Mmwyl1_1133), UniProt A6VUD3, EC 2.6.1.9
  L-histidinol phosphate + 2-oxoglutarate = 3-(imidazol-4-yl)-2-oxopropyl phosphate + L-glutamate [RHEA:23744]
  Cofactors: pyridoxal 5'-phosphate
  Evidence for the pathway: by sequence model
